Type: chemical
Organism: Homo sapiens

Targets:
[this chemical] down-regulates KDR by chemical inhibition. Other
[this chemical] down-regulates MET by chemical inhibition. Other

Regulator: BMS 794833
Identifier: CID:44155856